# (1S)-Hydroxy-(2S)-glutathionyl-1,2-dihydronaphthalene
KEGG compound C14792

## Properties
- Formula: C20H25N3O7S
- Exact mass: 451.1413
- Mol weight: 451.50

## Reactions
- (1S,2R)-Naphthalene 1,2-oxide + Glutathione <=> (1S)-Hydroxy-(2S)-glutathionyl-1,2-dihydronaphthalene (R07004, EC 2.5.1.18)
- (1S)-Hydroxy-(2S)-glutathionyl-1,2-dihydronaphthalene <=> (1S)-Hydroxy-(2S)-N-acetyl-L-cysteinyl-1,2-dihydronaphthalene (R07008)

## Pathways
- Metabolism of xenobiotics by cytochrome P450 (map00980)

## Cross-references
- PubChem: 17395790
- NIKKAJI: J2.789.353H
